NLGN4Y: pathway-derived functional interactions
Reactome functional interaction network. Organism: Homo sapiens.

- NLGN4Y is functionally linked, without direction, to [same complex, shared input] CASK, DBNL, DLG2, DLG3, DLG4, DLGAP1, DLGAP2, DLGAP3, DLGAP4, EPB41, EPB41L2, EPB41L3, EPB41L5, GRM1, GRM5, HOMER1, HOMER2, HOMER3, NRXN1, NRXN2, NRXN3, SHANK1, SHANK2, SHANK3.